DNA IR-damage and cellular response via ATR (part 4 of 4)
Homo sapiens pathway, WikiPathways WP4016
Classified as: altered double-strand DNA repair pathway; G2/M checkpoint pathway; G1/S DNA damage checkpoint pathway; ATM and Rad3-related (ATR) signaling pathway; Seckel syndrome; altered single-strand DNA repair pathway; skin cancer; cancer

- Wei SJ et al. (2008) Identification of a specific motif of the DSS1 protein required for proteasome interaction and p53 protein degradation. J Mol Biol. PMID 18775730
- Su TT et al. (2001) DNA damage leads to a Cyclin A-dependent delay in metaphase-anaphase transition in the Drosophila gastrula. Curr Biol. PMID 11166174
- Geoffroy MC et al. (2011) Role of promyelocytic leukemia protein in host antiviral defense. J Interferon Cytokine Res. PMID 21198351
- Miki Y et al. (1994) A strong candidate for the breast and ovarian cancer susceptibility gene BRCA1. Science. PMID 7545954
- Bachmann C et al. (2016) mSWI/SNF (BAF) Complexes Are Indispensable for the Neurogenesis and Development of Embryonic Olfactory Epithelium. PLoS Genet. PMID 27611684
- Zhao LY et al. (2004) Negative regulation of p53 functions by Daxx and the involvement of MDM2. J Biol Chem. PMID 15364927
- Freire R et al. (1998) Human and mouse homologs of Schizosaccharomyces pombe rad1(+) and Saccharomyces cerevisiae RAD17: linkage to checkpoint control and mammalian meiosis. Genes Dev. PMID 9716408
- Fujiwara T et al. (1998) Identification and chromosomal assignment of USP1, a novel gene encoding a human ubiquitin-specific protease. Genomics. PMID 9806842
- Lehner CF et al. (1989) Expression and function of Drosophila cyclin A during embryonic cell cycle progression. Cell. PMID 2564316
- Zhu XD et al. (2000) Cell-cycle-regulated association of RAD50/MRE11/NBS1 with TRF2 and human telomeres. Nat Genet. PMID 10888888
- Jensik PJ et al. (2012) Deformed epidermal autoregulatory factor-1 (DEAF1) interacts with the Ku70 subunit of the DNA-dependent protein kinase complex. PLoS One. PMID 22442688
- Clerici M et al. (2009) Unusual bipartite mode of interaction between the nonsense-mediated decay factors, UPF1 and UPF2. EMBO J. PMID 19556969
- Otsuki T et al. (2001) Fanconi anemia protein, FANCA, associates with BRG1, a component of the human SWI/SNFcomplex. Hum Mol Genet. PMID 11726552
- Danielsen JR et al. (2012) DNA damage-inducible SUMOylation of HERC2 promotes RNF8 binding via a novel SUMO-binding Zinc finger. J Cell Biol. PMID 22508508
- Wijnen J et al. (1997) Hereditary nonpolyposis colorectal cancer families not complying with the Amsterdam criteria show extremely low frequency of mismatch-repair-gene mutations. Am J Hum Genet. PMID 9311737
- Kang T et al. (2012) AIMP3/p18 controls translational initiation by mediating the delivery of charged initiator tRNA to initiation complex. J Mol Biol. PMID 22867704
- Lupardus PJ et al. (2006) Phosphorylation of Xenopus Rad1 and Hus1 defines a readout for ATR activation that is independent of Claspin and the Rad9 carboxy terminus. Mol Biol Cell. PMID 16436514
- Luo H et al. (2008) Regulation of intra-S phase checkpoint by ionizing radiation (IR)-dependent and IR-independent phosphorylation of SMC3. J Biol Chem. PMID 18442975
- Erzgräber G et al. (1992) DNA structures and radiation injury. Adv Space Res. PMID 11537053
- Opresko PL et al. (2009) The Werner syndrome helicase/exonuclease processes mobile D-loops through branch migration and degradation. PLoS One. PMID 19283071
- Marini F et al. (2006) DNA nucleotide excision repair-dependent signaling to checkpoint activation. Proc Natl Acad Sci U S A. PMID 17088560
- Gerlitz G (2010) HMGNs, DNA repair and cancer. Biochim Biophys Acta. PMID 20004154
- Jacobs HW et al. (2001) A complex degradation signal in Cyclin A required for G1 arrest, and a C-terminal region for mitosis. EMBO J. PMID 11350926
- Ellis NA et al. (1995) The Bloom's syndrome gene product is homologous to RecQ helicases. Cell. PMID 7585968
- Ruiz de Almodóvar JM et al. (1994) Dose-rate effect for DNA damage induced by ionizing radiation in human tumor cells. Radiat Res. PMID 8146338
- Bahassi EM et al. (2008) The checkpoint kinases Chk1 and Chk2 regulate the functional associations between hBRCA2 and Rad51 in response to DNA damage. Oncogene. PMID 18317453
- Zou L et al. (2003) Replication protein A-mediated recruitment and activation of Rad17 complexes. Proc Natl Acad Sci U S A. PMID 14605214
- Wang B et al. (2007) Abraxas and RAP80 form a BRCA1 protein complex required for the DNA damage response. Science. PMID 17525340
- Neef R et al. (2003) Phosphorylation of mitotic kinesin-like protein 2 by polo-like kinase 1 is required for cytokinesis. J Cell Biol. PMID 12939256
- Harris N et al. (1986) Molecular basis for heterogeneity of the human p53 protein. Mol Cell Biol. PMID 3025664
- Woods WG et al. (1982) Normal repair of gamma radiation-induced single-strand and double-strand DNA breaks in retinoblastoma fibroblasts. Biochim Biophys Acta. PMID 7115720
- Takahisa M et al. (1992) Structure of the Drosophila melanogaster gene encoding cyclin A. Gene. PMID 1332913
- Takaya J et al. (2013) Protein interaction and cellular localization of human CDC45. J Biochem. PMID 23364835
- Sørensen CS et al. (2004) ATR, Claspin and the Rad9-Rad1-Hus1 complex regulate Chk1 and Cdc25A in the absence of DNA damage. Cell Cycle. PMID 15190204
- Shen TH et al. (2006) The mechanisms of PML-nuclear body formation. Mol Cell. PMID 17081985
- Dorsman JC et al. (2007) Identification of the Fanconi anemia complementation group I gene, FANCI. Cell Oncol. PMID 17452773
- Roos-Mattjus P et al. (2002) Genotoxin-induced Rad9-Hus1-Rad1 (9-1-1) chromatin association is an early checkpoint signaling event. J Biol Chem. PMID 12228248
- Singleton MR et al. (2002) Structure of the single-strand annealing domain of human RAD52 protein. Proc Natl Acad Sci U S A. PMID 12370410
- Peng G et al. (2009) BRIT1/MCPH1 links chromatin remodelling to DNA damage response. Nat Cell Biol. PMID 19525936
- Post S et al. (2001) Phosphorylation of serines 635 and 645 of human Rad17 is cell cycle regulated and is required for G(1)/S checkpoint activation in response to DNA damage. Proc Natl Acad Sci U S A. PMID 11687627
- Xu X et al. (2004) Microcephalin is a DNA damage response protein involved in regulation of CHK1 and BRCA1. JBC. PMID 15220350
- Cuchet D et al. (2011) PML isoforms I and II participate in PML-dependent restriction of HSV-1 replication. J Cell Sci. PMID 21172801
- Schweitzer A et al. (2016) Structure of the human 26S proteasome at a resolution of 3.9 Å. Proc Natl Acad Sci U S A. PMID 27342858
- Allerston CK et al. (2015) The structures of the SNM1A and SNM1B/Apollo nuclease domains reveal a potential basis for their distinct DNA processing activities. Nucleic Acids Res. PMID 26582912
- Liebl J et al. (2010) Cyclin-dependent kinase 5 regulates endothelial cell migration and angiogenesis. J Biol Chem. PMID 20826806
- Krum SA et al. (2010) BRCA1 Forms a Functional Complex with γ-H2AX as a Late Response to Genotoxic Stress. J Nucleic Acids. PMID 20936109
- Riches LC et al. (2008) Early events in the mammalian response to DNA double-strand breaks. Mutagenesis. PMID 18644834
- Pichierri P et al. (2004) The DNA crosslink-induced S-phase checkpoint depends on ATR-CHK1 and ATR-NBS1-FANCD2 pathways. EMBO J. PMID 14988723
- Reini K et al. (2004) TopBP1 localises to centrosomes in mitosis and to chromosome cores in meiosis. Chromosoma. PMID 15138768
- Chen G et al. (1996) The product of the ATM gene is a 370-kDa nuclear phosphoprotein. J Biol Chem. PMID 8969240
- Stevens C et al. (2003) Chk2 activates E2F-1 in response to DNA damage. Nat Cell Biol. PMID 12717439
- Yoshida K et al. (2002) c-Abl tyrosine kinase regulates the human Rad9 checkpoint protein in response to DNA damage. Mol Cell Biol. PMID 11971963
- Macůrek L et al. (2008) Polo-like kinase-1 is activated by aurora A to promote checkpoint recovery. Nature. PMID 18615013
- Ball HL et al. (2005) ATRIP binding to replication protein A-single-stranded DNA promotes ATR-ATRIP localization but is dispensable for Chk1 phosphorylation. Mol Biol Cell. PMID 15743907
- Medhurst AL et al. (2001) Direct interactions of the five known Fanconi anaemia proteins suggest a common functional pathway. Hum Mol Genet. PMID 11157805
- Kim SA et al. (2005) Polo-like kinase 1 phosphorylates heat shock transcription factor 1 and mediates its nuclear translocation during heat stress. J Biol Chem. PMID 15661742
- DeMott MS et al. (1998) Replication protein A stimulates long patch DNA base excision repair. J Biol Chem. PMID 9765279
- Stokes MP et al. (2007) Profiling of UV-induced ATM/ATR signaling pathways. Proc Natl Acad Sci U S A. PMID 18077418
- Yang S et al. (2002) PML-dependent apoptosis after DNA damage is regulated by the checkpoint kinase hCds1/Chk2. Nat Cell Biol. PMID 12402044
- Bennett RA et al. (1997) Interaction of human apurinic endonuclease and DNA polymerase beta in the base excision repair pathway. Proc Natl Acad Sci U S A. PMID 9207062
- Phan RT et al. (2004) The BCL6 proto-oncogene suppresses p53 expression in germinal-centre B cells. Nature. PMID 15577913
- Sørensen CS et al. (2003) Chk1 regulates the S phase checkpoint by coupling the physiological turnover and ionizing radiation-induced accelerated proteolysis of Cdc25A. Cancer Cell. PMID 12676583
- Deming PB et al. (2002) ATR enforces the topoisomerase II-dependent G2 checkpoint through inhibition of Plk1 kinase. J Biol Chem. PMID 12147700
- Lee MS et al. (2005) Structure of the BRCT repeat domain of MDC1 and its specificity for the free COOH-terminal end of the gamma-H2AX histone tail. J Biol Chem. PMID 16049003
- Yang J et al. (2003) ATM, ATR and DNA-PK: initiators of the cellular genotoxic stress responses. Carcinogenesis. PMID 12919958
- Sims JJ et al. (2009) Linkage-specific avidity defines the lysine 63-linked polyubiquitin-binding preference of rap80. Mol Cell. PMID 19328070
- Myers JS et al. (2007) Cyclin-dependent kinase 2 dependent phosphorylation of ATRIP regulates the G2-M checkpoint response to DNA damage. Cancer Res. PMID 17638878
- Ma CA et al. (2011) Dendritic cells from humans with hypomorphic mutations in IKBKG/NEMO have impaired mitogen-activated protein kinase activity. Hum Mutat. PMID 21309033
- Lieberman HB et al. (1996) A human homolog of the Schizosaccharomyces pombe rad9+ checkpoint control gene. Proc Natl Acad Sci U S A. PMID 8943031
- Wang W et al. (2006) Mechanism of stimulation of human DNA ligase I by the Rad9-rad1-Hus1 checkpoint complex. J Biol Chem. PMID 16731526
- Chen MJ et al. (2001) ATM-dependent phosphorylation of human Rad9 is required for ionizing radiation-induced checkpoint activation. J Biol Chem. PMID 11278446
- Erdile LF et al. (1991) Characterization of a cDNA encoding the 70-kDa single-stranded DNA-binding subunit of human replication protein A and the role of the protein in DNA replication. J Biol Chem. PMID 2050703
- Kitagawa M et al. (1995) Phosphorylation of E2F-1 by cyclin A-cdk2. Oncogene. PMID 7838523
- Filippini1 SE et al. (2013) Breast cancer genes: beyond BRCA1 and BRCA2. Front Biosci. PMID 23747889
- Nishijo K et al. (2004) Mutation analysis of the RECQL4 gene in sporadic osteosarcomas. Int J Cancer. PMID 15221963
- Willis DM et al. (2002) Regulation of osteocalcin gene expression by a novel Ku antigen transcription factor complex. J Biol Chem. PMID 12145306
- Dickey JS et al. (2009) H2AX: functional roles and potential applications. Chromosoma. PMID 19707781
- Yan J et al. (2008) RAP80 responds to DNA damage induced by both ionizing radiation and UV irradiation and is phosphorylated at Ser 205. Cancer Res. PMID 18519686
- Sy SM et al. (2009) PALB2 regulates recombinational repair through chromatin association and oligomerization. J Biol Chem. PMID 19423707
- Robins P et al. (1994) Structural and functional homology between mammalian DNase IV and the 5'-nuclease domain of Escherichia coli DNA polymerase I. J Biol Chem. PMID 7961795
- Liu S et al. (2011) RING finger and WD repeat domain 3 (RFWD3) associates with replication protein A (RPA) and facilitates RPA-mediated DNA damage response. J Biol Chem. PMID 21558276
- Niu H et al. (1998) Antigen receptor signaling induces MAP kinase-mediated phosphorylation and degradation of the BCL-6 transcription factor. Genes Dev. PMID 9649500
- Rasio D et al. (1995) Genomic organization of the ATM locus involved in ataxia-telangiectasia. Cancer Res. PMID 8521392
- Sidi S et al. (2008) Chk1 suppresses a caspase-2 apoptotic response to DNA damage that bypasses p53, Bcl-2, and caspase-3. Cell. PMID 18510930
- Bekker-Jensen S et al. (2010) HERC2 coordinates ubiquitin-dependent assembly of DNA repair factors on damaged chromosomes. Nat Cell Biol. PMID 20023648
- Van der Schans GP et al. (1983) DNA strand break and rejoining in cultured human fibroblasts exposed to fast neutrons or gamma rays. Int J Radiat Biol Relat Stud Phys Chem Med. PMID 6602790
- Kolas NK et al. (2007) Orchestration of the DNA-damage response by the RNF8 ubiquitin ligase. Science. PMID 18006705
- Kleiman FE et al. (1999) Functional interaction of BRCA1-associated BARD1 with polyadenylation factor CstF-50. Science. PMID 10477523
- Wolff S et al. (1988) Human lymphocytes exposed to low doses of ionizing radiations become refractory to high doses of radiation as well as to chemical mutagens that induce double-strand breaks in DNA. Int J Radiat Biol Relat Stud Phys Chem Med. PMID 3257477
- Yoshioka K et al. (2006) ATR kinase activation mediated by MutSalpha and MutLalpha in response to cytotoxic O6-methylguanine adducts. Mol Cell. PMID 16713580
- Li X et al. (2015) Proteomic analyses reveal distinct chromatin-associated and soluble transcription factor complexes. Mol Syst Biol. PMID 25609649
- Lee JH et al. (2007) Activation and regulation of ATM kinase activity in response to DNA double-strand breaks. Oncogene. PMID 18066086
- Sivasubramaniam S et al. (2008) Cep164 is a mediator protein required for the maintenance of genomic stability through modulation of MDC1, RPA, and CHK1. Genes Dev. PMID 18283122
- Rosen EM (2013) BRCA1 in the DNA damage response and at telomeres. Front Genet. PMID 23802008
- Pinton P et al. (2011) The role of PML in the control of apoptotic cell fate: a new key player at ER-mitochondria sites. Cell Death Differ. PMID 21475307
- Lee BI et al. (1999) The RAD2 domain of human exonuclease 1 exhibits 5' to 3' exonuclease and flap structure-specific endonuclease activities. J Biol Chem. PMID 10608837
- Vicart A et al. (2006) Increased chromatin association of Sp1 in interphase cells by PP2A-mediated dephosphorylations. J Mol Biol. PMID 17049555
- Firsanov DV et al. (2011) H2AX phosphorylation at the sites of DNA double-strand breaks in cultivated mammalian cells and tissues. Clin Epigenetics. PMID 22704343
- Hisanaga S et al. (2010) Regulation and role of cyclin-dependent kinase activity in neuronal survival and death. J Neurochem. PMID 21044075
- Restle A et al. (2005) Differences in the association of p53 phosphorylated on serine 15 and key enzymes of homologous recombination. Oncogene. PMID 15806145
- Nijman SM et al. (2005) The deubiquitinating enzyme USP1 regulates the Fanconi anemia pathway. Mol Cell. PMID 15694335
- Lykke-Andersen J et al. (2000) Human Upf proteins target an mRNA for nonsense-mediated decay when bound downstream of a termination codon. Cell. PMID 11163187
- Phan RT et al. (2005) BCL6 interacts with the transcription factor Miz-1 to suppress the cyclin-dependent kinase inhibitor p21 and cell cycle arrest in germinal center B cells. Nat Immunol. PMID 16142238
- Kass EM et al. (2007) Stability of checkpoint kinase 2 is regulated via phosphorylation at serine 456. J Biol Chem. PMID 17715138
- McNally BA et al. (2008) A role for cytoplasmic PML in cellular resistance to viral infection. PLoS One. PMID 18509536
- Chen Y et al. (2004) Chk1 in the DNA damage response: conserved roles from yeasts to mammals. DNA Repair (Amst). PMID 15279789
- Wang Y et al. (2002) Dual localization of human DNA topoisomerase IIIalpha to mitochondria and nucleus. Proc Natl Acad Sci U S A. PMID 12209014
- Muris DF et al. (1994) Cloning of human and mouse genes homologous to RAD52, a yeast gene involved in DNA repair and recombination. Mutat Res. PMID 7526206
- Regad T et al. (2001) PML mediates the interferon-induced antiviral state against a complex retrovirus via its association with the viral transactivator. EMBO J. PMID 11432836
- Zakut-Houri R et al. (1985) Human p53 cellular tumor antigen: cDNA sequence and expression in COS cells. EMBO J. PMID 4006916
- Marston NJ et al. (1999) Interaction between the product of the breast cancer susceptibility gene BRCA2 and DSS1, a protein functionally conserved from yeast to mammals. Mol Cell Biol. PMID 10373512
- Yu X et al. (2004) DNA damage-induced cell cycle checkpoint control requires CtIP, a phosphorylation-dependent binding partner of BRCA1 C-terminal domains. Mol Cell Biol. PMID 15485915
- Kawai T et al. (2012) Frequent somatic mosaicism of NEMO in T cells of patients with X-linked anhidrotic ectodermal dysplasia with immunodeficiency. Blood. PMID 22517901
- Erdile LF et al. (1990) The primary structure of the 32-kDa subunit of human replication protein A. J Biol Chem. PMID 2406247
- Phelan ML et al. (1999) Reconstitution of a core chromatin remodeling complex from SWI/SNF subunits. Mol Cell. PMID 10078207
- Liu Q et al. (2000) Chk1 is an essential kinase that is regulated by Atr and required for the G(2)/M DNA damage checkpoint. Genes Dev. PMID 10859164
- Guo Z et al. (2008) Nucleolar localization and dynamic roles of flap endonuclease 1 in ribosomal DNA replication and damage repair. Mol Cell Biol. PMID 18443037
- Dart DA et al. (2004) Recruitment of the cell cycle checkpoint kinase ATR to chromatin during S-phase. J Biol Chem. PMID 14871897
- Zheng L et al. (2005) Novel function of the flap endonuclease 1 complex in processing stalled DNA replication forks. EMBO Rep. PMID 15592449
- Roos-Mattjus P et al. (2003) Phosphorylation of human Rad9 is required for genotoxin-activated checkpoint signaling. J Biol Chem. PMID 12709442
- Zhou Y et al. (2013) DNA-dependent protein kinase regulates DNA end resection in concert with Mre11-Rad50-Nbs1 (MRN) and ataxia telangiectasia-mutated (ATM). J Biol Chem. PMID 24220101
- Chung JH et al. (2010) Cdk2 is required for p53-independent G2/M checkpoint control. PLoS Genet. PMID 20195506
- Polanowska J et al. (2006) A conserved pathway to activate BRCA1-dependent ubiquitylation at DNA damage sites. EMBO J. PMID 16628214
- Guo R et al. (2010) E2F1 localizes to sites of UV-induced DNA damage to enhance nucleotide excision repair. J Biol Chem. PMID 20413589
- Yang J et al. (2010) Human topoisomerase IIIalpha is a single-stranded DNA decatenase that is stimulated by BLM and RMI1. J Biol Chem. PMID 20445207
- Gao J et al. (2015) Whole Exome Sequencing Identified MCM2 as a Novel Causative Gene for Autosomal Dominant Nonsyndromic Deafness in a Chinese Family. PLoS One. PMID 26196677
- Yang Q et al. (2004) The mismatch DNA repair heterodimer, hMSH2/6, regulates BLM helicase. Oncogene. PMID 15064730
- Uto K et al. (2004) Chk1, but not Chk2, inhibits Cdc25 phosphatases by a novel common mechanism. EMBO J. PMID 15272308
- Meijer L et al. (1997) Biochemical and cellular effects of roscovitine, a potent and selective inhibitor of the cyclin-dependent kinases cdc2, cdk2 and cdk5. Eur J Biochem. PMID 9030781
- Franchitto A et al. (2002) Bloom's syndrome protein is required for correct relocalization of RAD50/MRE11/NBS1 complex after replication fork arrest. J Cell Biol. PMID 11916980
- Carracedo A et al. (2012) A metabolic prosurvival role for PML in breast cancer. J Clin Invest. PMID 22886304
- Yuan J et al. (2009) N terminus of CtIP is critical for homologous recombination-mediated double-strand break repair. J Biol Chem. PMID 19759395
- David Y et al. (2010) The E2 ubiquitin-conjugating enzymes direct polyubiquitination to preferred lysines. J Biol Chem. PMID 20061386
- Moldovan GL et al. (2010) DNA polymerase POLN participates in cross-link repair and homologous recombination. Mol Cell Biol. PMID 19995904
- Ou YH et al. (2005) p53 C-terminal phosphorylation by CHK1 and CHK2 participates in the regulation of DNA-damage-induced C-terminal acetylation. Mol Biol Cell. PMID 15659650
- Shen B et al. (1996) Essential amino acids for substrate binding and catalysis of human flap endonuclease 1. J Biol Chem. PMID 8621570
- Sabatel H et al. (2011) Importance of PIKKs in NF-κB activation by genotoxic stress. Biochem Pharmacol. PMID 21872579
- Liu VF et al. (1995) Cell cycle checkpoints and repair of ionizing radiation damage. Stem Cells. PMID 7488937
- Wang C et al. (2007) Regulation of E2F1 function by the nuclear corepressor KAP1. J Biol Chem. PMID 17704056
- Pampin M et al. (2006) Cross talk between PML and p53 during poliovirus infection: implications for antiviral defense. J Virol. PMID 16912307
- Zhang Y et al. (2006) The role of NBS1 in DNA double strand break repair, telomere stability, and cell cycle checkpoint control. Cell Res. PMID 16467875
- Lee JH et al. (2013) Ataxia telangiectasia-mutated (ATM) kinase activity is regulated by ATP-driven conformational changes in the Mre11/Rad50/Nbs1 (MRN) complex. J Biol Chem. PMID 23525106
- Cui S et al. (2003) Characterization of the DNA-unwinding activity of human RECQ1, a helicase specifically stimulated by human replication protein A. J Biol Chem. PMID 12419808
- Ward IM et al. (2004) UV-induced ataxia-telangiectasia-mutated and Rad3-related (ATR) activation requires replication stress. J Biol Chem. PMID 14742437
- Zeng W et al. (2009) Key role of Ubc5 and lysine-63 polyubiquitination in viral activation of IRF3. Mol Cell. PMID 19854139
- Pollok S et al. (2007) Cdc45 degradation during differentiation and apoptosis. Biochem Biophys Res Commun. PMID 17767920
- LeMotte PK et al. (1984) DNA damage induced in human diploid cells by decay of incorporated radionuclides. Cancer Res. PMID 6704953
- Su TT et al. (2000) Activating the DNA damage checkpoint in a developmental context. Curr Biol. PMID 10679321
- Deardorff MA et al. (2007) Mutations in cohesin complex members SMC3 and SMC1A cause a mild variant of cornelia de Lange syndrome with predominant mental retardation. Am J Hum Genet. PMID 17273969
- Kumar PP et al. (2007) Functional interaction between PML and SATB1 regulates chromatin-loop architecture and transcription of the MHC class I locus. Nat Cell Biol. PMID 17173041
- Yamane K et al. (1997) A DNA-topoisomerase-II-binding protein with eight repeating regions similar to DNA-repair enzymes and to a cell-cycle regulator. Eur J Biochem. PMID 9461304
- Ahel D et al. (2009) Poly(ADP-ribose)-dependent regulation of DNA repair by the chromatin remodeling enzyme ALC1. Science. PMID 19661379
- Salomoni P et al. (2011) The role of PML in the nervous system. Mol Neurobiol. PMID 21161613
- Kim SS et al. (2011) Expression of AIMP1, 2 and 3, the scaffolds for the multi-tRNA synthetase complex, is downregulated in gastric and colorectal cancer. Tumori. PMID 21789020
- Chung U et al. (1996) The interaction between Ku antigen and REF1 protein mediates negative gene regulation by extracellular calcium. J Biol Chem. PMID 8621488
- Pabla N et al. (2011) hMSH2 recruits ATR to DNA damage sites for activation during DNA damage-induced apoptosis. J Biol Chem. PMID 21285353
- Xu M et al. (2009) Structure and functional implications of the human rad9-hus1-rad1 cell cycle checkpoint complex. J Biol Chem. PMID 19535328
- Blundred R et al. (2010) Human RECQL5 overcomes thymidine-induced replication stress. DNA Repair (Amst). PMID 20643585
- Blasina A et al. (1999) A human homologue of the checkpoint kinase Cds1 directly inhibits Cdc25 phosphatase. Curr Biol. PMID 9889122
- Ward JF (1991) DNA damage and repair. Basic Life Sci. PMID 1811480
- Itakura E et al. (2004) ATR-dependent phosphorylation of ATRIP in response to genotoxic stress. Biochem Biophys Res Commun. PMID 15451423
- Yang H et al. (2002) BRCA2 function in DNA binding and recombination from a BRCA2-DSS1-ssDNA structure. Science. PMID 12228710
- Tian B et al. (2009) Phosphorylation of ATM by Cdk5 mediates DNA damage signalling and regulates neuronal death. Nat Cell Biol. PMID 19151707
- Sangrithi MN et al. (2005) Initiation of DNA replication requires the RECQL4 protein mutated in Rothmund-Thomson syndrome. Cell. PMID 15960976
- O'Neill T et al. (2002) Determination of substrate motifs for human Chk1 and hCds1/Chk2 by the oriented peptide library approach. J Biol Chem. PMID 11821419
- Ahel I et al. (2008) Poly(ADP-ribose)-binding zinc finger motifs in DNA repair/checkpoint proteins. Nature. PMID 18172500
- Wechsler T et al. (2004) DNA-PKcs function regulated specifically by protein phosphatase 5. Proc Natl Acad Sci U S A. PMID 14734805
- Salomoni P et al. (2012) Role of the promyelocytic leukaemia protein in cell death regulation. Cell Death Dis. PMID 22237204
- Kannouche PL et al. (2004) Interaction of human DNA polymerase eta with monoubiquitinated PCNA: a possible mechanism for the polymerase switch in response to DNA damage. Mol Cell. PMID 15149598
- Matsuoka S et al. (2007) ATM and ATR substrate analysis reveals extensive protein networks responsive to DNA damage. Science. PMID 17525332
- Tanaka H et al. (2005) DNA damage-induced phosphorylation of the human telomere-associated protein TRF2. Proc Natl Acad Sci U S A. PMID 16223874
- Nakamura AJ et al. (2010) The complexity of phosphorylated H2AX foci formation and DNA repair assembly at DNA double-strand breaks. Cell Cycle. PMID 20046100
- Kanno S et al. (2007) A novel human AP endonuclease with conserved zinc-finger-like motifs involved in DNA strand break responses. EMBO J. PMID 17396150
- Hsieh MY et al. (2014) DNA topoisomerase III alpha regulates p53-mediated tumor suppression. Clin Cancer Res. PMID 24526736
- Brzovic PS et al. (2001) Structure of a BRCA1-BARD1 heterodimeric RING-RING complex. Nat Struct Biol. PMID 11573085
- Eiberg H et al. (2008) Blue eye color in humans may be caused by a perfectly associated founder mutation in a regulatory element located within the HERC2 gene inhibiting OCA2 expression. Hum Genet. PMID 18172690
- Itakura E et al. (2004) Amino-terminal domain of ATRIP contributes to intranuclear relocation of the ATR-ATRIP complex following DNA damage. FEBS Lett. PMID 15527801
- Timofeev O et al. (2010) Cdc25 phosphatases are required for timely assembly of CDK1-cyclin B at the G2/M transition. J Biol Chem. PMID 20360007
- Lamb, P et al. (1986) Characterization of the human p53 gene. Mol Cell Biol. PMID 2946935
- Buisson R et al. (2010) Cooperation of breast cancer proteins PALB2 and piccolo BRCA2 instimulating homologous recombination. Nat Struct Mol Biol. PMID 20871615
- North P et al. (1990) The rejoining of double-strand breaks in DNA by human cell extracts. Nucleic Acids Res. PMID 2243768
- Goldberg M et al. (2003) MDC1 is required for the intra-S-phase DNA damage checkpoint. Nature. PMID 12607003
- Lin HK et al. (2004) Cytoplasmic PML function in TGF-beta signalling. Nature. PMID 15356634
- Besche HC et al. (2014) Autoubiquitination of the 26S proteasome on Rpn13 regulates breakdown of ubiquitin conjugates. EMBO J. PMID 24811749
- Foray N et al. (2003) A subset of ATM- and ATR-dependent phosphorylation events requires the BRCA1 protein. EMBO J. PMID 12773400
- Matthess Y et al. (2010) Cdk1/cyclin B1 controls Fas-mediated apoptosis by regulating caspase-8 activity. Mol Cell Biol. PMID 20937773
- Finn K et al. (2012) Eukaryotic DNA damage checkpoint activation in response to double-strand breaks. Cell Mol Life Sci. PMID 22083606
- Johnson DG et al. (1994) Autoregulatory control of E2F1 expression in response to positive and negative regulators of cell cycle progression. Genes Dev. PMID 7958836
- Xia B et al. (2006) Control of BRCA2 cellular and clinical functions by a nuclear partner, PALB2. Mol Cell. PMID 16793542
- Liu F et al. (2006) CtIP activates its own and cyclin D1 promoters via the E2F/RB pathway during G1/S progression. Mol Cell Biol. PMID 16581787
- Tuteja N et al. (1994) Human DNA helicase II: a novel DNA unwinding enzyme identified as the Ku autoantigen. EMBO J. PMID 7957065
- Sohn SY et al. (2009) Crystal structure of the human rad9-hus1-rad1 clamp. J Mol Biol. PMID 19464297
- Feng L et al. (2009) MERIT40 facilitates BRCA1 localization and DNA damage repair. Genes Dev. PMID 19261748
- Iwabuchi K et al. (2003) Potential role for 53BP1 in DNA end-joining repair through direct interaction with DNA. J Biol Chem. PMID 12824158
- Haracska L et al. (2002) Stimulation of DNA synthesis activity of human DNA polymerase kappa by PCNA. Mol Cell Biol. PMID 11784855
- Hoeller D et al. (2007) E3-independent monoubiquitination of ubiquitin-binding proteins. Mol Cell. PMID 17588522
- Qiu J et al. (2002) Arginine residues 47 and 70 of human flap endonuclease-1 are involved in DNA substrate interactions and cleavage site determination. J Biol Chem. PMID 11986308
- Litman R et al. (2005) BACH1 is critical for homologous recombination and appears to be the Fanconi anemia gene product FANCJ. Cancer Cell. PMID 16153896
- Richie CT et al. (2002) hSnm1 colocalizes and physically associates with 53BP1 before and after DNA damage. Mol Cell Biol. PMID 12446782
- Montes de Oca R et al. (2005) Regulated interaction of the Fanconi anemia protein, FANCD2, with chromatin. Blood. PMID 15454491
- Calzone L et al. (2008) A comprehensive modular map of molecular interactions in RB/E2F pathway. Mol Syst Biol. PMID 18319725
- Mailand N et al. (2007) RNF8 ubiquitylates histones at DNA double-strand breaks and promotes assembly of repair proteins. Cell. PMID 18001824
- Venere M et al. (2007) Phosphorylation of ATR-interacting protein on Ser239 mediates an interaction with breast-ovarian cancer susceptibility 1 and checkpoint function. Cancer Res. PMID 17616665
- Smirnova E et al. (2005) The human checkpoint sensor and alternative DNA clamp Rad9-Rad1-Hus1 modulates the activity of DNA ligase I, a component of the long-patch base excision repair machinery. Biochem J. PMID 15871698
- Du Y et al. (2009) Streamline proteomic approach for characterizing protein-protein interaction network in a RAD52 protein complex. J Proteome Res. PMID 19338310
- Unsal-Kaçmaz K et al. (2002) Preferential binding of ATR protein to UV-damaged DNA. Proc Natl Acad Sci U S A. PMID 12011431
- Tanos BE et al. (2013) Centriole distal appendages promote membrane docking, leading to cilia initiation. Genes Dev. PMID 23348840
- Gradia S et al. (1999) hMSH2-hMSH6 forms a hydrolysis-independent sliding clamp on mismatched DNA. Mol Cell. PMID 10078208
- Ma Z et al. (2013) Knocking down SMC1A inhibits growth and leads to G2/M arrest in human glioma cells. Int J Clin Exp Pathol. PMID 23638217
- Yu X et al. (2006) BRCA1 ubiquitinates its phosphorylation-dependent binding partner CtIP. Genes Dev. PMID 16818604
- Roberts SA et al. (2010) Ku is a 5'-dRP/AP lyase that excises nucleotide damage near broken ends. Nature. PMID 20383123
- Wang B et al. (2007) Ubc13/Rnf8 ubiquitin ligases control foci formation of the Rap80/Abraxas/Brca1/Brcc36 complex in response to DNA damage. Proc Natl Acad Sci U S A. PMID 18077395
- Wu L et al. (2006) BLAP75/RMI1 promotes the BLM-dependent dissolution of homologous recombination intermediates. Proc Natl Acad Sci U S A. PMID 16537486
- Wu CJ et al. (2006) Sensing of Lys 63-linked polyubiquitination by NEMO is a key event in NF-kappaB activation [corrected]. Nat Cell Biol. PMID 16547522
- Yarden RI et al. (2002) BRCA1 regulates the G2/M checkpoint by activating Chk1 kinase upon DNA damage. Nat Genet. PMID 11836499